Text mining of the figure suggests these Homo sapiens genes: APCS, STAT3, CD80, CD86, BTK, CD28, TIGIT, LAG3, PVR, CD47, SIRPA, CD24
Text mining of the figure suggests these Mus musculus genes: Apcs, Stat3, Cd80, Cd86, Btk, Cd28, Tigit, Pvr, te, Cd47, Sirpa

Caption: Summary of immune checkpoints in different immune cells and tumor cells. Each ICI was targeted to different cell types. Although two of the ICIs’ target receptors and corresponding ligands are in the same checkpoint signaling pathway, there are also differences in therapeutic efficacy and side effects between them. In addition, there may be overlapping inhibitory effects between different checkpoint signaling pathways in the same immune cell type. This is one of the reasons for ICI resistance.
Paper: Immune Checkpoint Inhibitors in Cancer Therapy—How to Overcome Drug Resistance?. Yefang Lao, et al. Cancers (Basel). 2022 Aug;14(15):3575. PMC9331941, F1
Pathway figure: Immune Checkpoint Inhibitors in Cancer Therapy—How to Overcome Drug Resistance?
